Possible Homo sapiens genes, matched automatically to the figure's text: TPH2, DHFR, AKR1B1

Caption: Schematic of BH4 de novo synthesis, salvage, and regeneration pathways and its role in 5-HT synthesis. Tph2, Tryptophan hydroxylase 2; Aadc (Ddc), aromatic L-amino acid decarboxylase; Gfrp (Gchfr), GTP cyclohydrolase I feedback regulator; Gtpch (Gch1), GTP cyclohydrolase; Ptps (Pts), 6-pyruvoyl-tetrahydropterin synthase; SR (Spr), sepiapterin reductase; Akr1c3, aldo-keto-reductase family 1 member 3; Akr1b1, aldo-keto-reductase family 1 B1; CR (Cbr1), carbonyl reductase; Dhfr dihydrofolate reductase; Dhpr (Qdpr), dihydropteridine reductase; Pcd (Pcbd1, Pcbd2), pterin-4 alpha-carbinolamine dehydratase. Dashed lines indicate non-enzymatic steps.
Paper: Pet-1 controls tetrahydrobiopterin pathway and Slc22a3 transporter genes in serotonin neurons. Steven C. Wyler, et al. ACS Chem Neurosci. ;6(7):1198-1205. PMC4504805, Figure 1
Pathway figure: Schematic of BH4 de novo synthesis, salvage, and regeneration pathways and its role in 5-HT synthesis
